MNXR159688: 1D-myo-Inositol 3-phosphate transport from the cytosol to the chloroplast

Reaction: 1D-myo-inositol 3-phosphate [side 1] = 1D-myo-inositol 3-phosphate [side 2]
Mass and charge balanced. Transport between compartments.
Compounds:
- 1D-myo-inositol 3-phosphate (MNXM1364686; chebi:58401), C6H11O9P, charge -2, SMILES O=P([O-])([O-])O[C@@H]1[C@@H](O)[C@H](O)[C@@H](O)[C@H](O)[C@@H]1O

The same reaction in each source database:
- BiGG MI3PDt_h (1D-myo-Inositol 3-phosphate transport from the cytosol to the chloroplast): 1D-myo-Inositol 3-phosphate [chloroplast] = 1D-myo-Inositol 3-phosphate [cytosol]
- BiGG MI3PDt_m (1D-myo-Inositol 3-phosphate transport from the cytosol to the mitochondria): 1D-myo-Inositol 3-phosphate [mitochondrion] = 1D-myo-Inositol 3-phosphate [cytosol]
